EC 2.4.1.15: alpha,alpha-trehalose-phosphate synthase (UDP-forming) (BRENDA) (part 2 of 6)

Protein in Ctenocephalides felis: cftps (J7G8S5) (gene cftps; gene cftps) [Kern 2012]
Natural substrates and products in Ctenocephalides felis: UDP-alpha-D-glucose + D-glucose 6-phosphate -> UDP + alpha,alpha-trehalose 6-phosphate [Kern 2012]
Substrates and products in Ctenocephalides felis: UDP-alpha-D-glucose + D-glucose 6-phosphate -> UDP + alpha,alpha-trehalose 6-phosphate (the enzyme is substrate-specific) [Kern 2012]
Inhibitors (-) in Ctenocephalides felis: 2,6-diamino-4-(2,4-dichlorophenyl)-4H-thiopyran-3,5-dicarbonitrile [Kern 2012]; 2,6-diamino-4-(2-methylphenyl)-4H-thiopyran-3,5-dicarbonitrile [Kern 2012]; 2,6-diamino-4-(3,4-dichlorophenyl)-4H-thiopyran-3,5-dicarbonitrile [Kern 2012]; 2,6-diamino-4-(3-bromophenyl)-4H-thiopyran-3,5-dicarbonitrile [Kern 2012]; 2,6-diamino-4-(3-chlorophenyl)-4H-thiopyran-3,5-dicarbonitrile [Kern 2012]; 2,6-diamino-4-(3-fluorophenyl)-4H-thiopyran-3,5-dicarbonitrile [Kern 2012]; 2,6-diamino-4-(3-iodophenyl)-4H-thiopyran-3,5-dicarbonitrile [Kern 2012]; 2,6-diamino-4-(4,5-dihydrofuran-3-yl)-4H-thiopyran-3,5-dicarbonitrile [Kern 2012]; 2,6-diamino-4-(4,5-dihydrothiophen-3-yl)-4H-thiopyran-3,5-dicarbonitrile [Kern 2012]; 2,6-diamino-4-(4-bromo-5-ethylthiophen-2-yl)-4H-thiopyran-3,5-dicarbonitrile [Kern 2012]; 2,6-diamino-4-(4-bromo-5-methylthiophen-2-yl)-4H-thiopyran-3,5-dicarbonitrile [Kern 2012]; 2,6-diamino-4-(4-bromothiophen-2-yl)-4H-thiopyran-3,5-dicarbonitrile [Kern 2012]; 2,6-diamino-4-(4-chlorophenyl)-4H-thiopyran-3,5-dicarbonitrile [Kern 2012]; 2,6-diamino-4-(4-methylphenyl)-4H-thiopyran-3,5-dicarbonitrile [Kern 2012]; 2,6-diamino-4-(4-nitrophenyl)-4H-thiopyran-3,5-dicarbonitrile [Kern 2012]; 2,6-diamino-4-(5-bromothiophen-2-yl)-4H-thiopyran-3,5-dicarbonitrile [Kern 2012]; 2,6-diamino-4-(5-chlorothiophen-2-yl)-4H-thiopyran-3,5-dicarbonitrile [Kern 2012]; 2,6-diamino-4-(5-ethylthiophen-2-yl)-4H-thiopyran-3,5-dicarbonitrile [Kern 2012]; 2,6-diamino-4-(5-nitrothiophen-2-yl)-4H-thiopyran-3,5-dicarbonitrile [Kern 2012]; 2,6-diamino-4-(cyclohex-2-en-1-yl)-4H-thiopyran-3,5-dicarbonitrile [Kern 2012]; 2,6-diamino-4-(cyclohex-3-en-1-yl)-4H-thiopyran-3,5-dicarbonitrile [Kern 2012]; 2,6-diamino-4-cyclohexyl-4H-thiopyran-3,5-dicarbonitrile [Kern 2012]; 2,6-diamino-4-phenyl-4H-thiopyran-3,5-dicarbonitrile [Kern 2012]; 2,6-diamino-4-[3-(trifluoromethyl)phenyl]-4H-thiopyran-3,5-dicarbonitrile [Kern 2012]; 2,6-diamino-4-[4-(trifluoromethyl)phenyl]-4H-thiopyran-3,5-dicarbonitrile [Kern 2012]; 3-amino-4-formyl-2-[2-oxo-2-(tricyclo[3.3.1.13,7]dec-1-yl)ethyl]cyclopent-3-ene-1,1,2-tricarbonitrile [Kern 2012]; 6-amino-4-(3,4-dichlorophenyl)-2-thioxo-1,2,3,4-tetrahydropyridine-3,5-dicarbonitrile [Kern 2012]; 8-chloro-11-(piperazin-1-yl)-6,11-dihydro-5H-benzo[5,6]cyclohepta[1,2-b]pyridine [Kern 2012]; 8-hydroxy-2,4-dimethyl-7H-chromen-7-one [Kern 2012]; methyl 2-chloro-5-(5-[(Z)-[3-(2,4-dimethylphenyl)-4-oxo-2-thioxo-1,3-thiazolidin-5-ylidene]methyl]furan-2-yl)benzoate [Kern 2012]
Inhibitors (-) in Ctenocephalides felis: inhibitor screening amongst over 115000 synthetic compounds, structure-function relationship analysis of 4-substituted 2,6-diamino-3,5-dicyano-4H-thiopyrans, overview [Kern 2012]; O,O-diphenyl [(2E)-2-[2-(2-chlorophenyl)hydrazinylidene]-2-cyanoethanethioyl]phosphoramidothioate [Kern 2012]
IC50 in Ctenocephalides felis: 0.0005 mM for 2,6-diamino-4-(3,4-dichlorophenyl)-4H-thiopyran-3,5-dicarbonitrile (2 mM phosphoenol pyruvate, 2% (w/v) NaCl, 0.5% (w/v) KCl, 10 mM MgCl2, 1 mM dithiothreitol, 1.5 U/ml pyruvate kinase, pH 7.5 22 °C) [Kern 2012]; 0.0013 mM for 2,6-diamino-4-(3-chlorophenyl)-4H-thiopyran-3,5-dicarbonitrile (2 mM phosphoenol pyruvate, 2% (w/v) NaCl, 0.5% (w/v) KCl, 10 mM MgCl2, 1 mM dithiothreitol, 1.5 U/ml pyruvate kinase, pH 7.5 22 °C) [Kern 2012]; 0.0017 mM for 2,6-diamino-4-(3-bromophenyl)-4H-thiopyran-3,5-dicarbonitrile (2 mM phosphoenol pyruvate, 2% (w/v) NaCl, 0.5% (w/v) KCl, 10 mM MgCl2, 1 mM dithiothreitol, 1.5 U/ml pyruvate kinase, pH 7.5 22 °C) [Kern 2012]; 0.0019 mM for 2,6-diamino-4-cyclohexyl-4H-thiopyran-3,5-dicarbonitrile (2 mM phosphoenol pyruvate, 2% (w/v) NaCl, 0.5% (w/v) KCl, 10 mM MgCl2, 1 mM dithiothreitol, 1.5 U/ml pyruvate kinase, pH 7.5 22 °C) [Kern 2012]; 0.0026 mM for 2,6-diamino-4-(cyclohex-2-en-1-yl)-4H-thiopyran-3,5-dicarbonitrile (2 mM phosphoenol pyruvate, 2% (w/v) NaCl, 0.5% (w/v) KCl, 10 mM MgCl2, 1 mM dithiothreitol, 1.5 U/ml pyruvate kinase, pH 7.5 22 °C) [Kern 2012]; 0.0031 mM for 2,6-diamino-4-(cyclohex-3-en-1-yl)-4H-thiopyran-3,5-dicarbonitrile (2 mM phosphoenol pyruvate, 2% (w/v) NaCl, 0.5% (w/v) KCl, 10 mM MgCl2, 1 mM dithiothreitol, 1.5 U/ml pyruvate kinase, pH 7.5 22 °C) [Kern 2012]; 0.0046 mM for 3-amino-4-formyl-2-[2-oxo-2-(tricyclo[3.3.1.13,7]dec-1-yl)ethyl]cyclopent-3-ene-1,1,2-tricarbonitrile (2 mM phosphoenol pyruvate, 2% (w/v) NaCl, 0.5% (w/v) KCl, 10 mM MgCl2, 1 mM dithiothreitol, 1.5 U/ml pyruvate kinase, pH 7.5 22 °C) [Kern 2012]; 0.0049 mM for 2,6-diamino-4-(3-iodophenyl)-4H-thiopyran-3,5-dicarbonitrile (2 mM phosphoenol pyruvate, 2% (w/v) NaCl, 0.5% (w/v) KCl, 10 mM MgCl2, 1 mM dithiothreitol, 1.5 U/ml pyruvate kinase, pH 7.5 22 °C) [Kern 2012]; 0.00505 mM for 2,6-diamino-4-[3-(trifluoromethyl)phenyl]-4H-thiopyran-3,5-dicarbonitrile (2 mM phosphoenol pyruvate, 2% (w/v) NaCl, 0.5% (w/v) KCl, 10 mM MgCl2, 1 mM dithiothreitol, 1.5 U/ml pyruvate kinase, pH 7.5 22 °C) [Kern 2012]; 0.0055 mM for O,O-diphenyl [(2E)-2-[2-(2-chlorophenyl)hydrazinylidene]-2-cyanoethanethioyl]phosphoramidothioate (2 mM phosphoenol pyruvate, 2% (w/v) NaCl, 0.5% (w/v) KCl, 10 mM MgCl2, 1 mM dithiothreitol, 1.5 U/ml pyruvate kinase, pH 7.5 22 °C) [Kern 2012]; 0.0061 mM for 2,6-diamino-4-(5-nitrothiophen-2-yl)-4H-thiopyran-3,5-dicarbonitrile (2 mM phosphoenol pyruvate, 2% (w/v) NaCl, 0.5% (w/v) KCl, 10 mM MgCl2, 1 mM dithiothreitol, 1.5 U/ml pyruvate kinase, pH 7.5 22 °C) [Kern 2012]
IC50 in Ctenocephalides felis: 0.0061 mM for 2,6-diamino-4-(3-fluorophenyl)-4H-thiopyran-3,5-dicarbonitrile (2 mM phosphoenol pyruvate, 2% (w/v) NaCl, 0.5% (w/v) KCl, 10 mM MgCl2, 1 mM dithiothreitol, 1.5 U/ml pyruvate kinase, pH 7.5 22 °C) [Kern 2012]; 0.0066 mM for 8-chloro-11-(piperazin-1-yl)-6,11-dihydro-5H-benzo[5,6]cyclohepta[1,2-b]pyridine (2 mM phosphoenol pyruvate, 2% (w/v) NaCl, 0.5% (w/v) KCl, 10 mM MgCl2, 1 mM dithiothreitol, 1.5 U/ml pyruvate kinase, pH 7.5 22 °C) [Kern 2012]; 0.011 mM for 2,6-diamino-4-(4-bromothiophen-2-yl)-4H-thiopyran-3,5-dicarbonitrile (2 mM phosphoenol pyruvate, 2% (w/v) NaCl, 0.5% (w/v) KCl, 10 mM MgCl2, 1 mM dithiothreitol, 1.5 U/ml pyruvate kinase, pH 7.5 22 °C) [Kern 2012]; 0.0147 mM for methyl 2-chloro-5-(5-[(Z)-[3-(2,4-dimethylphenyl)-4-oxo-2-thioxo-1,3-thiazolidin-5-ylidene]methyl]furan-2-yl)benzoate (2 mM phosphoenol pyruvate, 2% (w/v) NaCl, 0.5% (w/v) KCl, 10 mM MgCl2, 1 mM dithiothreitol, 1.5 U/ml pyruvate kinase, pH 7.5 22 °C) [Kern 2012]; 0.0149 mM for 2,6-diamino-4-(4-chlorophenyl)-4H-thiopyran-3,5-dicarbonitrile (2 mM phosphoenol pyruvate, 2% (w/v) NaCl, 0.5% (w/v) KCl, 10 mM MgCl2, 1 mM dithiothreitol, 1.5 U/ml pyruvate kinase, pH 7.5 22 °C) [Kern 2012]; 0.0173 mM for 2,6-diamino-4-(5-chlorothiophen-2-yl)-4H-thiopyran-3,5-dicarbonitrile (2 mM phosphoenol pyruvate, 2% (w/v) NaCl, 0.5% (w/v) KCl, 10 mM MgCl2, 1 mM dithiothreitol, 1.5 U/ml pyruvate kinase, pH 7.5 22 °C) [Kern 2012]; 0.023 mM for 2,6-diamino-4-(5-bromothiophen-2-yl)-4H-thiopyran-3,5-dicarbonitrile (2 mM phosphoenol pyruvate, 2% (w/v) NaCl, 0.5% (w/v) KCl, 10 mM MgCl2, 1 mM dithiothreitol, 1.5 U/ml pyruvate kinase, pH 7.5 22 °C) [Kern 2012]; 0.0314 mM for 8-hydroxy-2,4-dimethyl-7H-chromen-7-one (2 mM phosphoenol pyruvate, 2% (w/v) NaCl, 0.5% (w/v) KCl, 10 mM MgCl2, 1 mM dithiothreitol, 1.5 U/ml pyruvate kinase, pH 7.5 22 °C) [Kern 2012]; 0.0419 mM for 2,6-diamino-4-(4-nitrophenyl)-4H-thiopyran-3,5-dicarbonitrile (2 mM phosphoenol pyruvate, 2% (w/v) NaCl, 0.5% (w/v) KCl, 10 mM MgCl2, 1 mM dithiothreitol, 1.5 U/ml pyruvate kinase, pH 7.5 22 °C) [Kern 2012]; 0.0758 mM for 2,6-diamino-4-(4-methylphenyl)-4H-thiopyran-3,5-dicarbonitrile (2 mM phosphoenol pyruvate, 2% (w/v) NaCl, 0.5% (w/v) KCl, 10 mM MgCl2, 1 mM dithiothreitol, 1.5 U/ml pyruvate kinase, pH 7.5 22 °C) [Kern 2012]; 0.0918 mM for 2,6-diamino-4-(4,5-dihydrofuran-3-yl)-4H-thiopyran-3,5-dicarbonitrile (2 mM phosphoenol pyruvate, 2% (w/v) NaCl, 0.5% (w/v) KCl, 10 mM MgCl2, 1 mM dithiothreitol, 1.5 U/ml pyruvate kinase, pH 7.5 22 °C) [Kern 2012]
IC50 in Ctenocephalides felis: 0.1 mM for 2,6-diamino-4-(4-bromo-5-methylthiophen-2-yl)-4H-thiopyran-3,5-dicarbonitrile (2 mM phosphoenol pyruvate, 2% (w/v) NaCl, 0.5% (w/v) KCl, 10 mM MgCl2, 1 mM dithiothreitol, 1.5 U/ml pyruvate kinase, pH 7.5 22 °C) [Kern 2012]; 0.1 mM for 2,6-diamino-4-phenyl-4H-thiopyran-3,5-dicarbonitrile (2 mM phosphoenol pyruvate, 2% (w/v) NaCl, 0.5% (w/v) KCl, 10 mM MgCl2, 1 mM dithiothreitol, 1.5 U/ml pyruvate kinase, pH 7.5 22 °C) [Kern 2012]; 0.1 mM for 2,6-diamino-4-(2-methylphenyl)-4H-thiopyran-3,5-dicarbonitrile (2 mM phosphoenol pyruvate, 2% (w/v) NaCl, 0.5% (w/v) KCl, 10 mM MgCl2, 1 mM dithiothreitol, 1.5 U/ml pyruvate kinase, pH 7.5 22 °C) [Kern 2012]; 0.1 mM for 2,6-diamino-4-(2,4-dichlorophenyl)-4H-thiopyran-3,5-dicarbonitrile (2 mM phosphoenol pyruvate, 2% (w/v) NaCl, 0.5% (w/v) KCl, 10 mM MgCl2, 1 mM dithiothreitol, 1.5 U/ml pyruvate kinase, pH 7.5 22 °C) [Kern 2012]; 0.1 mM for 2,6-diamino-4-[4-(trifluoromethyl)phenyl]-4H-thiopyran-3,5-dicarbonitrile (2 mM phosphoenol pyruvate, 2% (w/v) NaCl, 0.5% (w/v) KCl, 10 mM MgCl2, 1 mM dithiothreitol, 1.5 U/ml pyruvate kinase, pH 7.5 22 °C) [Kern 2012]; 0.1 mM for 2,6-diamino-4-(5-ethylthiophen-2-yl)-4H-thiopyran-3,5-dicarbonitrile (2 mM phosphoenol pyruvate, 2% (w/v) NaCl, 0.5% (w/v) KCl, 10 mM MgCl2, 1 mM dithiothreitol, 1.5 U/ml pyruvate kinase, pH 7.5 22 °C) [Kern 2012]; 0.1 mM for 2,6-diamino-4-(4-bromo-5-ethylthiophen-2-yl)-4H-thiopyran-3,5-dicarbonitrile (2 mM phosphoenol pyruvate, 2% (w/v) NaCl, 0.5% (w/v) KCl, 10 mM MgCl2, 1 mM dithiothreitol, 1.5 U/ml pyruvate kinase, pH 7.5 22 °C) [Kern 2012]; 0.1 mM for 2,6-diamino-4-(4,5-dihydrothiophen-3-yl)-4H-thiopyran-3,5-dicarbonitrile (2 mM phosphoenol pyruvate, 2% (w/v) NaCl, 0.5% (w/v) KCl, 10 mM MgCl2, 1 mM dithiothreitol, 1.5 U/ml pyruvate kinase, pH 7.5 22 °C) [Kern 2012]; 0.1 mM for 6-amino-4-(3,4-dichlorophenyl)-2-thioxo-1,2,3,4-tetrahydropyridine-3,5-dicarbonitrile (2 mM phosphoenol pyruvate, 2% (w/v) NaCl, 0.5% (w/v) KCl, 10 mM MgCl2, 1 mM dithiothreitol, 1.5 U/ml pyruvate kinase, pH 7.5 22 °C) [Kern 2012]
Function in Ctenocephalides felis: physiological function (trehalose phosphate synthase is the crucial enzyme for the biosynthesis of trehalose, the main haemolymph sugar of insects) [Kern 2012]
pH optimum in Ctenocephalides felis: 7.5 (assay at) [Kern 2012]
Temperature optimum in Ctenocephalides felis: 22 °C (assay at room temperature) [Kern 2012]
Cloning in Ctenocephalides felis: gene cftps, DNA and amino acid sequence determination and anaysis, phylogenetic analysis, expression of largely soluble MalE-CfTPS fusion protein in Escherichia coli Rosetta (DE3) cells [Kern 2012]
Purification in Ctenocephalides felis: recombinant soluble MalE-CfTPS fusion protein from Escherichia coli Rosetta (DE3) cells partially by by amylose-agarose affinity chromatography [Kern 2012]
Application in Ctenocephalides felis: drug development (TPS is a potential insecticidal molecular target, 4-substituted 2,6-diamino-3,5-dicyano-4H-thiopyrans may serve as lead compounds for the development of insecticides with a distinct mode of action) [Kern 2012]
Names used in Ctenocephalides felis: TPS [Kern 2012]; trehalose phosphate synthase [Kern 2012]; trehalose-6-phosphate synthase [Kern 2012]

Protein in Thermoplasma acidophilum: Ta1210 (Q9HIW6) (Ta1210 (Q9HIW6): gene TA1210) [Gao 2014]
Natural substrates and products in Thermoplasma acidophilum: UDP-glucose + D-glucose 6-phosphate -> UDP + alpha,alpha-trehalose 6-phosphate [Gao 2014]
Substrates and products in Thermoplasma acidophilum: ADP-alpha-D-glucose + D-glucose 6-phosphate -> ADP + alpha,alpha-trehalose 6-phosphate (activity with ADP-glucose is about 50% compared to the activity with UDP-glucose) [Gao 2014]; GDP-alpha-D-glucose + D-glucose 6-phosphate -> GDP + alpha,alpha-trehalose 6-phosphate (activity with GDP-glucose is about 20% compared to the activity with UDP-glucose) [Gao 2014]; GDP-glucose + glucose 6-phosphate -> GDP + alpha,alpha-trehalose 6-phosphate (cf. EC 2.4.1.36) [Gao 2014]; the enzyme utilizes UDP-glucose, ADP-glucose (ADPG) and GDP-glucose (GDPG) as glycosyl donors and various phosphorylated monosaccharides as glycosyl acceptors. Maximal activity is found towards UDP-glucose and D-glucose 6-phosphate. The N-loop region is important for the catalytic efficiency of the enzyme, different roles of N-loop sequences in different trehalose-6-phosphate synthases [Gao 2014]; UDP-alpha-D-glucose + D-fructose 6-phosphate -> UDP + ? (activity with D-fructose 6-phosphate is about 10% compared to the activity with D-glucose 6-phosphate) [Gao 2014]; UDP-alpha-D-glucose + D-galactose 6-phosphate -> UDP + ? (activity with D-galactose 6-phosphate is about 10% compared to the activity with D-glucose 6-phosphate) [Gao 2014]; UDP-alpha-D-glucose + D-glucose 6-phosphate -> UDP + alpha,alpha-trehalose 6-phosphate (the enzyme can utilize various nucleoside diphosphate monosaccharides. Maximal activity with UDP-glucose. Various phosphorylated monosaccharides D-glucose 6-phosphate, glucosamine-6-phosphate, fructose-6-phosphate and mannose-6-phosphate can be used as catalytic acceptors, with maximal activity towards D-glucose 6-phosphate) [Gao 2014]; UDP-alpha-D-glucose + D-mannose 6-phosphate -> UDP + ? (activity with D-mannose 6-phosphate is about 40% compared to the activity with D-glucose 6-phosphate) [Gao 2014]
Metals and ions in Thermoplasma acidophilum: Co2+ (the enzyme does not require divalent metal ions for catalysis, but Mg2+, Zn2+, Co2+ and Mn2+ can stimulate enzyme activity and maximal activation is found in the presence of Mg2+. 1.91fold activation by 10 mM Co2+) [Gao 2014]; Co2+ (1.91fold activation at 10 mM) [Gao 2014]; Mg2+ (the enzyme does not require divalent metal ions for catalysis, but Mg2+, Zn2+, Co2+ and Mn2+ can stimulate enzyme activity and maximal activation is found in the presence of Mg2+. 2.33fold activation ba 10 mM Mg2+) [Gao 2014]; Mg2+ (2.33fold activation at 10 mM) [Gao 2014]; Mn2+ (the enzyme does not require divalent metal ions for catalysis, but Mg2+, Zn2+, Co2+ and Mn2+ can stimulate enzyme activity and maximal activation is found in the presence of Mg2+. 1.16fold activation by 10 mM Mn2+) [Gao 2014]; Mn2+ (1.16fold activation at 10 mM) [Gao 2014]; the addition of monovalent metal ions Na+, K+ and Li+ has no effect on the enzyme activity [Gao 2014]; no effect by Li+ at 10 mM [Gao 2014]; Zn2+ (the enzyme does not require divalent metal ions for catalysis, but Mg2+, Zn2+, Co2+ and Mn2+ can stimulate enzyme activity and maximal activation is found in the presence of Mg2+. 2.26fold activation by 10 mM Zn2+) [Gao 2014]; Zn2+ (2.26fold activation at 10 mM) [Gao 2014]
Activators (+) in Thermoplasma acidophilum: chondroitin sulfate (maximal activation at 0.0005 mg) [Gao 2014]; chondroitin sulfate (maximal stimulation at 400 ng) [Gao 2014]; heparin (0.006 mg, stimulates) [Gao 2014]; heparin (heparin can stimulate the activity of the enzyme, although the activity decreases while the concentration of heparin is above 600 ng) [Gao 2014]; the enzymatic activity can be stimulated by divalent metal ions and polyanions heparin and chondroitin sulfate [Gao 2014]
Inhibitors (-) in Thermoplasma acidophilum: 2-mercaptoethanol (10% (v/v), 9% inhibition; 91% inhibition) [Gao 2014]; Ba2+ (10 mM, 38% inhibition; 38% inhibition at 10 mM) [Gao 2014]; dithiothreitol (10 mM, 27% inhibition) [Gao 2014]; DTT (73% inhibition) [Gao 2014]; EDTA (10 mM, 15% inhibition; 85% inhibition) [Gao 2014]; ethanol (10% (v/v), 28% inhibition; 72% inhibition) [Gao 2014]; guanidine hydrochloride (10 mM, 63% inhibition; 37% inhibition) [Gao 2014]; Isopropanol (10% (v/v), 14% inhibition; 86% inhibition) [Gao 2014]; K+ (10% inhibition at 10 mM; 10 mM, 10% inhibition) [Gao 2014]; methanol (10% (v/v), 30% inhibition; 70% inhibition) [Gao 2014]; n-butanol (10% (v/v), 48% inhibition; 52% inhibition) [Gao 2014]; Na+ (10 mM, 8% inhibition; 8% inhibition at 10 mM) [Gao 2014]; Ni2+ (10 mM, 21% inhibition; 21% inhibition at 10 mM) [Gao 2014]; SDS (10% (w/v), 27% inhibition; 73% inhibition) [Gao 2014]; Urea (10 mM, 15% inhibition; 85% inhibition) [Gao 2014]
KM in Thermoplasma acidophilum: 0.2-1 mM for UDP-alpha-D-glucose (pH 6.0, 60°C, wild-type enzyme) [Gao 2014]; 0.27 mM for D-glucose 6-phosphate (pH 6.0, 60°C, wild-type enzyme) [Gao 2014]; 0.34 mM for D-glucose 6-phosphate (pH 6.0, 60°C, N-loop truncation mutant enzyme) [Gao 2014]; 0.74 mM for UDP-alpha-D-glucose (pH 6.0, 60°C, N-loop truncation mutant enzyme) [Gao 2014]
Specific activity in Thermoplasma acidophilum: 7.33 µmol/min/mg (purified recombinant enzyme, pH 6.0, 60°C, substrate UDP-glucose) [Gao 2014]
Function in Thermoplasma acidophilum: the conserved residues Arg9, Trp45, Tyr81, Trp90, Asp135 and Arg284 are involved in glycosyl acceptor binding, and residues Gly29, His159, Arg246, Lys251, Asp345 and Glu353 are involved in glycosyl donor binding. Homology modeling of the enzyme using the enzyme structure from Escherichia coli, OtsA, PDB ID 1GZ5, chain A, as the template [Gao 2014]
Subunits in Thermoplasma acidophilum: dimer [Gao 2014]; dimer (2 * 51400, about, sequence calculation) [Gao 2014]
Molecular weight in Thermoplasma acidophilum: 51400 Da (2 * 51400, about, sequence calculation) [Gao 2014]
pH optimum in Thermoplasma acidophilum: 6 [Gao 2014]
pH range in Thermoplasma acidophilum: 4-9 (activity range, profile overview) [Gao 2014]; 5-7 (pH 5.0: about 50% of maximal activity, pH 7.0: about 50% of maximal activity) [Gao 2014]
Temperature optimum in Thermoplasma acidophilum: 60 °C [Gao 2014]
Temperature range in Thermoplasma acidophilum: 50-80 °C (50°C: about 50% of maximal activity, 80°C: about 75% of maximal activity) [Gao 2014]
pH stability in Thermoplasma acidophilum: 2 (6 h, more than half of the activity remains) [Gao 2014]; 9 (6 h, more than half of the activity remains) [Gao 2014]
Thermal stability in Thermoplasma acidophilum: 60 °C (half-life: 6 h) [Gao 2014]; 70 °C (10 h, more than 30% of the original activity remains) [Gao 2014]
Organic solvents in Thermoplasma acidophilum: Ethanol (72% inhibition) [Gao 2014]; isopropanol (86% inhibition) [Gao 2014]; Methanol (70% inhibition) [Gao 2014]; n-Butanol (52% inhibition) [Gao 2014]
Cloning in Thermoplasma acidophilum: gene TA1210, DNA and amino acid sequence determination and analysis, sequence comparison, recombinant expression in Escherichia coli strains DH5alpha and BL21-CodonPlus (DE3)-RIL [Gao 2014]
Names used in Thermoplasma acidophilum: Ta1210 (locus name) [Gao 2014]; TPS [Gao 2014]; trehalose-6-phosphate synthase [Gao 2014]

Protein in Arabidopsis thaliana: TPS1 (Q9SYM4) [Eastmond 2002, Blazquez 1998, Yadav 2014]; gene tps1 [Gomez 2005]; studied in [Avonce 2004, Leyman 2006, Gomez 2006, Kolbe 2005, Almeida 2007, Geelen 2007, Gomez 2010, Delorge 2015]; TPS6 (Q94AH8) [Chary 2008]; TPS5 (O23617) [Wang 2019b]
Natural substrates and products in Arabidopsis thaliana: UDPglucose + glucose 6-phosphate -> trehalose 6-phosphate + UDP (the enzyme is essential for Arabidopsis embryo development, TPS1 appears to play a vital role in responding to the increase in sucrose supply, which accompanies the onset of embryo maturation) [Eastmond 2002]; UDPglucose + glucose 6-phosphate -> trehalose 6-phosphate + UDP (AtTPS1 is a single-copy gene and is expressed constitutively at very low levels) [Blazquez 1998]; UDP-alpha-D-glucose + D-glucose 6-phosphate -> UDP + alpha,alpha-trehalose 6-phosphate (first step in trehalose biosynthesis, enzyme is essential for embryo maturation) [Gomez 2005]; the enzyme, encoded by gen tps1, is a regulator of glucose, abscisic acid, and stress signaling, trehalose is an osmoprotectant, trehalose content in wild-type and transgenic plants, overview [Avonce 2004]; UDP-alpha-D-glucose + D-glucose 6-phosphate -> UDP + alpha,alpha-trehalose 6-phosphate (step in trehalose biosynthesis) [Avonce 2004]; TPS1 may play a major role in coordinating cell wall biosynthesis and cell division with cellular metabolism during embryo development [Gomez 2006]; UDP-alpha-D-glucose + D-glucose 6-phosphate -> UDP + alpha,alpha-trehalose 6-phosphate [Chary 2008, Geelen 2007, Gomez 2010, Wang 2019b]
Substrates and products in Arabidopsis thaliana: UDPglucose + glucose 6-phosphate -> trehalose 6-phosphate + UDP [Eastmond 2002, Blazquez 1998]; UDP-alpha-D-glucose + D-glucose 6-phosphate -> UDP + alpha,alpha-trehalose 6-phosphate [Gomez 2005, Avonce 2004]
Function in Arabidopsis thaliana: malfunction (expression of TPS1 driven by the ABI3 promoter rescues the severe embryo phenotype but not the vegetative phenotype of tps1. tps1 exhibits a severe phenotype in vegetative tissue, consistent with the role played in embryo development) [Gomez 2010]; physiological function (the TPS1 protein is a key regulator of trehalose metabolism throughout the Arabidopsis life cycle and not just in embryo development, it plays a key role in modulating trehalose 6-phosphate levels in vegetative tissues of Arabidopsis thaliana) [Gomez 2010]; evolution (Arabidopsis thaliana has 11 TPS or TPS-like proteins, which belong to two distinct clades: class I (AtTPS1-AtTPS4) and class II (AtTPS5-AtTPS11)) [Delorge 2015]; malfunction (tps1DELTA mutants fail to complete embryogenesis and rescued lines have stunted growth and delayed flowering. Loss of trehalose 6-phosphate production might not be the only reason for the growth defects of Arabidopsis thaliana tps1 mutants) [Delorge 2015]; physiological function (enzyme TPS1 is important throughout the life cycle with At least three catalytically active TPS isoforms) [Delorge 2015]; physiological function (trehalose phosphate synthase 5-dependent trehalose metabolism regulates Arabidopsis thaliana defenses against pathogens (necrotrophic Botrytis cinerea and biotrophic Pseudomonas syringae).The enzyme is necessary for trehalose synthesis after pathogen infection) [Wang 2019b]
Expression in Arabidopsis thaliana: up-regulated (pathogen infection with Botrytis cinerea and Pseudomonas syringae upregulates isoform TPS5 expression. An isoform TPS5-interacting protein (multiprotein bridging factor 1c) is required for induced expression of isoform TPS5 during pathogen infections. The enzyme expression is upregulated by 0.1 mM methyl jasmonate and 2 mM salicylic acid treatments) [Wang 2019b]
Localisation in Arabidopsis thaliana: cytosol [Kolbe 2005]; the enzyme is markedly present in the vacuole and the cell wall, and to a lesser extent in the cytosol of transgenic Nicotiana tabacum [Almeida 2007]; cytoplasm [Geelen 2007]
Source tissue in Arabidopsis thaliana: expression of AtTPS1 is low and not organ specific [Blazquez 1998]; embryo [Gomez 2005]; very low levels of trehalose in plant tissue [Avonce 2004]; leaf [Kolbe 2005, Chary 2008]; root [Chary 2008]; rosette [Chary 2008]; seedling [Chary 2008, Gomez 2010, Yadav 2014]; trichome [Chary 2008]; cauline leaf [Geelen 2007]; flower [Geelen 2007]; inflorescence [Geelen 2007]; stem [Geelen 2007]; vegetative cell [Gomez 2010]; gene AtTPS1 is widely expressed throughout the plant [Yadav 2014]
Variants in Arabidopsis thaliana: enzyme-deficient mutant embryos develop more slowly than the wild-type, and do not progress past the torpedo stage to cotyledon stage, overview [Gomez 2005]; transgenic plants overexpressing the intrinsic enzyme display higher dehydration resistance and a slightly increased trehalose level, but no other phenotype alterations, transgenic seedling are glucose- and abscisic-acid stress insensitive and are larger than wild-type seedlings, overview [Avonce 2004]; hemizygous TPS1/tps1 plants are transformed with an ABI3::AtTPS1 cDNA, ABI3 promoter drives expression in developing and germinating seeds but not thereafter, the ABI3::TPS1 complemented tps1 plantlets accumulate sugars and starch, transcripts associated with carbohydrate metabolism are altered and ABA-responsive transcripts are constitutively induced in ABI3::TPS1 tps1 plantlets, phenotypes, overview [Gomez 2010]
Molecular weight in Arabidopsis thaliana: 100000 Da (predicted molecular mass, verified by Western blot analysis) [Geelen 2007]
Cloning in Arabidopsis thaliana: overexpression in Arabidopsis thaliana plants under control of the 35S promotor [Avonce 2004]; construction of a new transformation vector containing the AtTPS1 gene as a selection marker. Overexpression of AtTPS1 in tobacco allows selecting glucose insensitive transgenic shoots [Leyman 2006]; transgenic Arabidopsis plants with T6P levels increased by expression of T6P synthase or decreased by expression of T6P phosphatase in the cytosol. Compared with wild type, leaves of T6P synthase-expressing plants have increased redox activation of ADP-glucose pyrophosphorylase and increased starch [Kolbe 2005]; Agrobacterium tumefaciens-mediated transformation of Nicotiana tabacum. The enzyme is markedly present in the vacuoles and the cell wall, and to a lesser extent in the cytosol [Almeida 2007]; into the pDONOR207 vector and after confirming the sequence subcloned into the pBIN-GW binary vector, into the expression vector pYES2, for transformation of yeast cells [Chary 2008]; the shuttle vectors pSAL4 and pSAL6, the YEplac195/KanMX plasmid, and the two-hybrid plasmids pGBT9 and pGAD242 are used, GFP-fusions are generated using pK7GWF2 and pHGWR2 [Geelen 2007]; expression of TPS1 driven by the ABI3 promoter rescues the severe embryo phenotype but not the vegetative phenotype of tps1 [Gomez 2010]; 11 TPS genes, class I AtTPS1-AtTPS4 and class II AtTPS5-AtTPS11. Expression of genes AtTPS2 or AtTPS4 enables the yeast tps1DELTA tps2DELTA mutant to grow on glucose and accumulate trehalose 6-phosphate and trehalose. Class II TPS genes do not complement the yeast mutant [Delorge 2015]
Purification in Arabidopsis thaliana: Arabidopsis thaliana extracts are prepared, AtTPS1 expressed in yeast is analysed in yeast extracts [Geelen 2007]
Application in Arabidopsis thaliana: analysis (trehalose-6-phosphate synthase is an intrinsic selection marker for plant transformation) [Leyman 2006]
Names used in Arabidopsis thaliana: TPS1 [Gomez 2005, Avonce 2004, Gomez 2006]; trehalose-6-phosphate synthase [Gomez 2005, Chary 2008, Geelen 2007]; trehalose-6-P synthase [Avonce 2004]; AtTPS1 [Leyman 2006, Almeida 2007, Geelen 2007, Gomez 2010]; trehalose-6-phosphate synthase 1 [Gomez 2006, Delorge 2015]; T6P synthase [Kolbe 2005, Geelen 2007]; AtTPS6 [Chary 2008]; trehalose 6-phosphate synthase [Gomez 2010]; TPS [Yadav 2014]; TPS5 [Wang 2019b]; trehalose phosphate synthase 5 [Wang 2019b]

References:
[Eastmond 2002] Eastmond, P.J.; van Dijken, A.J.; Spielman, M.; Kerr, A.; Tissier, A.F.; Dickinson, H.G.; Jones, J.D.; Smeekens, S.C.; Graham, I.A. Trehalose-6-phosphate synthase 1, which catalyses the first step in trehalose synthesis, is essential for Arabidopsis embryo maturation (2002), Plant J., 29, 225-235.
[Blazquez 1998] Blazquez, M.A.; Santos, E.; Flores, C.L.; Martinez-Zapater, J.M.; Salinas, J.; Gancedo, C. Isolation and molecular characterization of the Arabidopsis TPS1 gene, encoding trehalose-6-phosphate synthase (1998), Plant J., 13, 685-689.
[Gomez 2005] Gomez, L.D.; Baud, S.; Graham, I.A. The role of trehalose-6-phosphate synthase in Arabidopsis embryo development (2005), Biochem. Soc. Trans., 33, 280-282.
[Avonce 2004] Avonce, N.; Leyman, B.; Mascorro-Gallardo, J.O.; Van Dijck, P.; Thevelein, J.M.; Iturriaga, G. The Arabidopsis trehalose-6-P synthase AtTPS1 gene is a regulator of glucose, abscisic acid, and stress signaling (2004), Plant Physiol., 136, 3649-3659.
[Leyman 2006] Leyman, B.; Avonce, N.; Ramon, M.; Van Dijck, P.; Iturriaga, G.; Thevelein, J.M. Trehalose-6-phosphate synthase as an intrinsic selection marker for plant transformation (2006), J. Biotechnol., 121, 309-317.
[Gomez 2006] Gomez, L.D.; Baud, S.; Gilday, A.; Li, Y.; Graham, I.A. Delayed embryo development in the Arabidopsis trehalose-6-phosphate synthase 1 mutant is associated with altered cell wall structure, decreased cell division and starch accumulation (2006), Plant J., 46, 69-84.
[Kolbe 2005] Kolbe, A.; Tiessen, A.; Schluepmann, H.; Paul, M.; Ulrich, S.; Geigenberger, P. Trehalose 6-phosphate regulates starch synthesis via posttranslational redox activation of ADP-glucose pyrophosphorylase (2005), Proc. Natl. Acad. Sci. USA, 102, 11118-11123.
[Almeida 2007] Almeida, A.M.; Santos, M.; Villalobos, E.; Araujo, S.S.; van Dijck, P.; Leyman, B.; Cardoso, L.A.; Santos, D.; Fevereiro, P.S.; Torne, J.M. Immunogold localization of trehalose-6-phosphate synthase in leaf segments of wild-type and transgenic tobacco plants expressing the AtTPS1 gene from Arabidopsis thaliana (2007), Protoplasma, 230, 41-49.
[Chary 2008] Chary, S.N.; Hicks, G.R.; Choi, Y.G.; Carter, D.; Raikhel, N.V. Trehalose-6-phosphate synthase/phosphatase regulates cell shape and plant architecture in Arabidopsis (2008), Plant Physiol., 146, 97-107.
[Geelen 2007] Geelen, D.; Royackers, K.; Vanstraelen, M.; De Bus, M.; Inze, D.; Van Dijck, P.; Thevelein, J.M.; Leyman, B. Trehalose-6-P synthase AtTPS1 high molecular weight complexes in yeast and Arabidopsis (2007), Plant Sci., 173, 426-437.
[Kern 2012] Kern, C.; Wolf, C.; Bender, F.; Berger, M.; Noack, S.; Schmalz, S.; Ilg, T. Trehalose-6-phosphate synthase from the cat flea Ctenocephalides felis and Drosophila melanogaster: gene identification, cloning, heterologous functional expression and identification of inhibitors by high throughput screening (2012), Insect Mol. Biol., 21, 456-471.
[Gomez 2010] Gomez, L.D.; Gilday, A.; Feil, R.; Lunn, J.E.; Graham, I.A. AtTPS1-mediated trehalose 6-phosphate synthesis is essential for embryogenic and vegetative growth and responsiveness to ABA in germinating seeds and stomatal guard cells (2010), Plant J., 64, 1-13.
[Gao 2014] Gao, Y.; Jiang, Y.; Liu, Q.; Wang, R.; Liu, X.; Liu, B. Enzymatic and regulatory properties of the trehalose-6-phosphate synthase from the thermoacidophilic archaeon Thermoplasma acidophilum (2014), Biochimie, 101, 215-220.
[Delorge 2015] Delorge, I.; Figueroa, C.M.; Feil, R.; Lunn, J.E.; Van Dijck, P. Trehalose-6-phosphate synthase 1 is not the only active TPS in Arabidopsis thaliana (2015), Biochem. J., 466, 283-290.
[Yadav 2014] Yadav, U.P.; Ivakov, A.; Feil, R.; Duan, G.Y.; Walther, D.; Giavalisco, P.; Piques, M.; Carillo, P.; Hubberten, H.M.; Stitt, M.; Lunn, J.E. The sucrose-trehalose 6-phosphate (Tre6P) nexus: specificity and mechanisms of sucrose signalling by Tre6P (2014), J. Exp. Bot., 65, 1051-1068.
[Wang 2019b] Wang, X.; Du, Y.; Yu, D. Trehalose phosphate synthase 5-dependent trehalose metabolism modulates basal defense responses in Arabidopsis thaliana (2019), J. Integr. Plant Biol., 61, 509-527 .